KEGG pathway: 2-Oxocarboxylic acid metabolism

140 reactions in ModelSEED biochemistry, ordered through shared intermediates.

1. rxn00202 | acetyl-CoA:2-oxoglutarate C-acetyltransferase (thioester-hydrolysing, carboxymethyl forming) | CoA + H+ + Homocitrate <=> H2O + Acetyl-CoA + 2-Oxoglutarate | EC 2.3.3.14, 4.1.3.21; dG'0 8.3 +/- 0.7 kcal/mol (eQuilibrator)
2. rxn00191 | L-Alanine:2-oxoglutarate aminotransferase | 2-Oxoglutarate + L-Alanine <=> Pyruvate + L-Glutamate | EC 2.6.1.2; dG'0 0.2 +/- 0.2 kcal/mol (openTECR)
3. rxn00192 | acetyl-CoA:L-glutamate N-acetyltransferase | Acetyl-CoA + L-Glutamate <=> CoA + H+ + N-Acetyl-L-glutamate | EC 2.3.1.1; dG'0 -7.5 +/- 1.7 kcal/mol (dGPredictor)
4. rxn01917 | ATP:N-acetyl-L-glutamate 5-phosphotransferase | ATP + N-Acetyl-L-glutamate <=> ADP + n-acetylglutamyl-phosphate | EC 2.7.2.8; dG'0 7.6 +/- 0.8 kcal/mol (eQuilibrator)
5. rxn02465 | N-acetyl-L-glutamate-5-semialdehyde:NADP+ 5-oxidoreductase (phosphrylating) | NADP + Phosphate + 2-Acetamido-5-oxopentanoate <=> NADPH + H+ + n-acetylglutamyl-phosphate | EC 1.2.1.38; dG'0 2.7 +/- 0.4 kcal/mol (eQuilibrator)
6. rxn00256 | acetyl-CoA:oxaloacetate C-acetyltransferase (thioester-hydrolysing) | CoA + H+ + Citrate <=> H2O + Acetyl-CoA + Oxaloacetate | EC 2.3.3.1, 2.3.3.16, 2.3.3.3, 4.1.3.7; dG'0 8.6 +/- 0.5 kcal/mol (openTECR)
7. rxn05109 | R07399 | H2O + Pyruvate + Acetyl-CoA => CoA + H+ + D-Citramalate | EC 2.3.1.182; dG'0 -8.1 +/- 0.3 kcal/mol (eQuilibrator)
8. rxn02749 | (R)-2-Methylmalate hydro-lyase | D-Citramalate <=> H2O + Citraconate | EC 4.2.1.35; dG'0 2.8 +/- 0.0 kcal/mol (openTECR)
9. rxn02751 | R03898 | H2O + Citraconate <=> D-erythro-3-Methylmalate | dG'0 -0.2 +/- 0.7 kcal/mol (eQuilibrator)
10. rxn00735 | (2R,3S)-3-methylmalate:NAD+ oxidoreductase | NADH + CO2 + 2-Oxobutyrate <=> NAD + D-erythro-3-Methylmalate | EC 1.1.1.85
11. rxn00337 | ATP:L-aspartate 4-phosphotransferase | ATP + L-Aspartate <=> ADP + 4-Phospho-L-aspartate | EC 2.7.2.4; dG'0 4.6 +/- 0.0 kcal/mol (openTECR)
12. rxn01643 | L-Aspartate-4-semialdehyde:NADP+ oxidoreductase (phosphorylating) | NADP + Phosphate + L-Aspartate4-semialdehyde <=> NADPH + H+ + 4-Phospho-L-aspartate | EC 1.2.1.11; dG'0 -2.1 +/- 1.0 kcal/mol (openTECR)
13. rxn00469 | N2-Acetyl-L-ornithine amidohydrolase | H2O + N-Acetylornithine <=> Acetate + Ornithine | EC 3.5.1.14, 3.5.1.16
14. rxn01636 | N2-Acetyl-L-ornithine:L-glutamate N-acetyltransferase | L-Glutamate + N-Acetylornithine <=> Ornithine + N-Acetyl-L-glutamate | EC 2.3.1.35; dG'0 0.5 +/- 0.0 kcal/mol (openTECR)
15. rxn00902 | acetyl-CoA:3-methyl-2-oxobutanoate C-acetyltransferase (thioester-hydrolysing, carboxymethyl-forming) | CoA + H+ + 2-Isopropylmalate <=> H2O + Acetyl-CoA + 3-Methyl-2-oxobutanoate | EC 2.3.3.13, 4.1.3.12; dG'0 8.1 +/- 0.4 kcal/mol (eQuilibrator)
16. rxn11858 | R08331 | H2O + Acetyl-CoA + 2-Oxoadipate => CoA + H+ + (R)-(homo)2citrate | EC 4.1.3.-; dG'0 -9.3 +/- 0.5 kcal/mol (eQuilibrator)
17. rxn10595 | R212-RXN.c | (R)-(homo)2citrate <=> H2O + cis-(homo)2aconitate | EC 4.2.1.114; dG'0 1.6 +/- 0.5 kcal/mol (eQuilibrator)
18. rxn10468 | R213-RXN.c | H2O + cis-(homo)2aconitate <=> (-)threo-iso(homo)2citrate | EC 4.2.1.114; dG'0 0.2 +/- 0.5 kcal/mol (eQuilibrator)
19. rxn39886 | (-)-threo-iso(homo)2-citrate:NAD+ oxidoreductase (decarboxylating) | NAD + (-)threo-iso(homo)2citrate <=> NADH + CO2 + 2-Oxopimelate
20. rxn11859 | R08332 | H2O + Acetyl-CoA + 2-Oxopimelate <=> CoA + H+ + (R)-(homo)3citrate | EC 4.1.3.-; dG'0 -8.5 +/- 0.4 kcal/mol (eQuilibrator)
21. rxn10596 | R216-RXN.c | (R)-(homo)3citrate <=> H2O + cis-(homo)3aconitate | EC 4.2.1.114; dG'0 1.6 +/- 0.5 kcal/mol (eQuilibrator)
22. rxn10469 | R217-RXN.c | H2O + cis-(homo)3aconitate <=> (-)threo-iso(homo)3citrate | EC 4.2.1.114; dG'0 0.2 +/- 0.5 kcal/mol (eQuilibrator)
23. rxn39887 | (-)-threo-iso(homo)3-citrate:NAD+ oxidoreductase (decarboxylating) | NAD + (-)threo-iso(homo)3citrate <=> NADH + CO2 + 2-Oxosuberate
24. rxn00973 | citrate hydroxymutase | Citrate <=> Isocitrate | EC 4.2.1.3; dG'0 1.8 +/- 0.4 kcal/mol (openTECR)
25. rxn00198 | Isocitrate:NADP+ oxidoreductase (decarboxylating) | NADP + Isocitrate <=> NADPH + CO2 + 2-Oxoglutarate | EC 1.1.1.42
26. rxn00260 | L-Aspartate:2-oxoglutarate aminotransferase | 2-Oxoglutarate + L-Aspartate <=> L-Glutamate + Oxaloacetate | EC 2.6.1.1; dG'0 1.1 +/- 0.1 kcal/mol (openTECR)
27. rxn04786 | L-2,4-diaminobutyrate:2-oxoglutarate 4-aminotransferase | L-Glutamate + L-Aspartate4-semialdehyde <=> 2-Oxoglutarate + L-2,4-Diaminobutyrate | EC 2.6.1.-, 2.6.1.76
28. rxn00493 | L-Phenylalanine:2-oxoglutarate aminotransferase | 2-Oxoglutarate + L-Phenylalanine <=> L-Glutamate + Phenylpyruvate | EC 2.6.1.1, 2.6.1.5, 2.6.1.57, 2.6.1.58, 2.6.1.9; dG'0 -0.0 +/- 0.0 kcal/mol (openTECR)
29. rxn16620 | LysW-gamma-L-lysine:2-oxoglutarate 6-aminotransferase | L-Glutamate + LysW-gamma-L-alpha-aminoadipate 6-semialdehyde <=> 2-Oxoglutarate + LysW-gamma-L-lysine | EC 2.6.1.-, 2.6.1.ah
30. rxn00527 | L-tyrosine:2-oxoglutarate aminotransferase | 2-Oxoglutarate + L-Tyrosine <=> L-Glutamate + p-hydroxyphenylpyruvate | EC 2.6.1.1, 2.6.1.5, 2.6.1.57, 2.6.1.9; dG'0 0.1 +/- 0.0 kcal/mol (openTECR)
31. rxn00806 | L-Leucine:2-oxoglutarate aminotransferase | 2-Oxoglutarate + L-Leucine <=> L-Glutamate + 4MOP | EC 2.6.1.42, 2.6.1.6, 2.6.1.67; dG'0 -0.4 +/- 0.1 kcal/mol (openTECR)
32. rxn00903 | L-Valine:2-oxoglutarate aminotransferase | 2-Oxoglutarate + L-Valine <=> L-Glutamate + 3-Methyl-2-oxobutanoate | EC 2.6.1.42, 2.6.1.6
33. rxn01423 | L-2-aminoadipate:2-oxoglutarate aminotransferase | 2-Oxoglutarate + L-2-Aminoadipate <=> L-Glutamate + 2-Oxoadipate | EC 2.6.1.39; dG'0 -0.2 +/- 0.0 kcal/mol (openTECR)
34. rxn01419 | (1R,2S)-1-hydroxybutane-1,2,4-tricarboxylate:NAD+ oxidoreductase (decarboxylating) | NAD + Homoisocitrate <=> NADH + CO2 + 2-Oxoadipate | EC 1.1.1.286, 1.1.1.87
35. rxn00974 | citrate hydro-lyase (cis-aconitate-forming) | Citrate <=> H2O + cis-Aconitate | EC 4.2.1.3, 4.2.1.4; dG'0 1.8 +/- 0.1 kcal/mol (openTECR)
36. rxn01388 | isocitrate hydro-lyase (cis-aconitate-forming) | Isocitrate <=> H2O + cis-Aconitate | EC 4.2.1.3; dG'0 0.4 +/- 0.1 kcal/mol (openTECR)
37. rxn15280 | isocitrate hydro-lyase (cis-aconitate-forming) | D-threo-Isocitric acid <=> H2O + cis-Aconitate | EC 4.2.1.3; dG'0 0.4 +/- 0.1 kcal/mol (openTECR)
38. rxn15281 | isocitrate hydro-lyase (cis-aconitate-forming) | D-erythro-Isocitric acid <=> H2O + cis-Aconitate | EC 4.2.1.3; dG'0 0.4 +/- 0.1 kcal/mol (openTECR)
39. rxn02466 | 2-Hydroxybutane-1,2,4-tricarboxylate hydro-lyase | Homocitrate <=> H2O + cis-Homoaconitate | EC 4.2.1.114; dG'0 1.6 +/- 0.5 kcal/mol (eQuilibrator)
40. rxn03034 | Homoisocitrate hydro-lyase | Homoisocitrate <=> H2O + cis-Homoaconitate | EC 4.2.1.114, 4.2.1.36; dG'0 -0.4 +/- 0.8 kcal/mol (eQuilibrator)
41. rxn02789 | 2-Isopropylmalate hydro-lyase | 2-Isopropylmalate <=> H2O + 2-Isopropylmaleate | EC 4.2.1.33; dG'0 1.6 +/- 0.5 kcal/mol (eQuilibrator)
42. rxn02811 | 3-Isopropylmalate hydro-lyase | 3-Isopropylmalate <=> H2O + 2-Isopropylmaleate | EC 4.2.1.33; dG'0 -0.2 +/- 0.5 kcal/mol (eQuilibrator)
43. rxn03068 | (R)-2,3-Dihydroxy-3-methylbutanoate:NADP+ oxidoreductase (isomerizing) | NADP + 2,3-Dihydroxy-isovalerate <=> NADPH + H+ + 2-Oxo-3-hydroxyisovalerate | EC 1.1.1.86; dG'0 6.4 +/- 0.3 kcal/mol (eQuilibrator)
44. rxn35530 | ketol-acid reductoisomerase, (R)-2,3-Dihydroxy-3-methylbutanoate forming | NADPH + H+ + 2-Oxo-3-hydroxyisovalerate <=> NADP + (R)-2,3-Dihydroxy-3-methylbutanoate | dG'0 -6.4 +/- 0.3 kcal/mol (eQuilibrator)
45. rxn15467 | (R)-2,3-Dihydroxy-3-methylbutanoate hydro-lyase | (R)-2,3-Dihydroxy-3-methylbutanoate => H2O + 3-Methyl-2-oxobutanoate | EC 4.2.1.9; dG'0 -6.8 +/- 0.4 kcal/mol (eQuilibrator)
46. rxn03435 | (R)-2,3-Dihydroxy-3-methylpentanoate:NADP+ oxidoreductase (isomerizing) | NADP + 2,3-Dihydroxy-3-methylvalerate <=> NADPH + H+ + (R)-3-Hydroxy-3-methyl-2-oxopentanoate | EC 1.1.1.86; dG'0 6.4 +/- 0.3 kcal/mol (eQuilibrator)
47. rxn03436 | (S)-2-Aceto-2-hydroxybutanoate:NADP+ oxidoreductase (isomerizing) | 2-Aceto-2-hydroxybutanoate <=> (R)-3-Hydroxy-3-methyl-2-oxopentanoate | EC 1.1.1.86, 5.4.99.3; dG'0 0.0 +/- 0.0 kcal/mol (eQuilibrator)
48. rxn03437 | (R)-2,3-Dihydroxy-3-methylpentanoate hydro-lyase | 2,3-Dihydroxy-3-methylvalerate => H2O + 3MOP | EC 4.2.1.9; dG'0 -6.8 +/- 0.4 kcal/mol (eQuilibrator)
49. rxn01575 | L-Isoleucine:2-oxoglutarate aminotransferase | 2-Oxoglutarate + L-Isoleucine <=> L-Glutamate + 3MOP | EC 2.6.1.42
50. rxn01637 | N2-Acetyl-L-ornithine:2-oxoglutarate aminotransferase | 2-Oxoglutarate + N-Acetylornithine <=> L-Glutamate + 2-Acetamido-5-oxopentanoate | EC 2.6.1.11
51. rxn11745 | 1-Hydroxypentane-1,2,5-tricarboxylate:NAD+ oxidoreductase (decarboxylating) | NAD + 1-Hydroxypentane-1,2,5-tricarboxylate <=> NADH + CO2 + 2-Oxopimelate | EC 1.1.1.-
52. rxn11746 | 1-Hydroxyhexane-1,2,6-tricarboxylate:NAD+ oxidoreductase (decarboxylating) | NAD + 1-Hydroxyhexane-1,2,6-tricarboxylate <=> NADH + CO2 + 2-Oxosuberate | EC 1.1.1.-
53. rxn12018 | indole-3-acetaldehyde-oxime,NADPH:oxidoreductase | NADPH + O2 + H+ + L-Cysteine + Indole-3-acetaldoxime <=> 2 H2O + NADP + S-(Indolylmethylthiohydroximoyl)-L-cysteine | EC 1.14.-.-
54. rxn12019 | R08170 | H2O + S-(Indolylmethylthiohydroximoyl)-L-cysteine => NH3 + Pyruvate + H+ + Indolylmethylthiohydroximate | EC 4.4.1.-
55. rxn08043 | pyruvate:2-oxobutanoate acetaldehydetransferase (decarboxylating) | Pyruvate + H+ + 2-Oxobutyrate => CO2 + 2-Aceto-2-hydroxybutanoate | EC 2.2.1.6; dG'0 -10.6 +/- 1.2 kcal/mol (Group contribution)
56. rxn12193 | 3-isopropylmalate dehydratase | 2-Isopropylmalate <=> 3-Isopropylmalate | EC 4.2.1.33; dG'0 1.8 +/- 0.2 kcal/mol (eQuilibrator)
57. rxn03062 | 3-Isopropylmalate:NAD+ oxidoreductase | NAD + 3-Isopropylmalate <=> NADH + H+ + 2-isopropyl-3-oxosuccinate | EC 1.1.1.85; dG'0 6.4 +/- 0.3 kcal/mol (eQuilibrator)
58. rxn01208 | R01652 | H+ + 2-isopropyl-3-oxosuccinate => CO2 + 4MOP | dG'0 -3.1 +/- 1.3 kcal/mol (Group contribution)
59. rxn11245 | RXN-13158.c | NAD + 3-Isopropylmalate <=> NADH + CO2 + 4MOP | EC 1.1.1.85
60. rxn14002 | L-tryptophan,NADPH:oxygen oxidoreductase (N-hydroxylating, decarboxylating) | 2 NADPH + 2 O2 + L-Tryptophan + 2 H+ => 3 H2O + 2 NADP + CO2 + 3-Indoleacetaldoxime | EC 1.14.13.125
61. rxn14354 | indole-3-acetaldehyde-oxime,NADPH:oxidoreductase | NADPH + O2 + H+ + L-Cysteine + 3-Indoleacetaldoxime => 2 H2O + NADP + S-(Indolylmethylthiohydroximoyl)-L-cysteine
62. rxn14165 | L-valine,NADPH:oxygen oxidoreductase (N-hydroxylating, decarboxylating) | 2 NADPH + 2 O2 + 2 H+ + L-Valine => 3 H2O + 2 NADP + CO2 + Isobutyraldehyde oxime | EC 1.14.13.118
63. rxn14376 | L-leucine,NADPH:oxygen oxidoreductase (N-hydroxylating, decarboxylating) | 2 NADPH + 2 O2 + 2 H+ + L-Leucine => 3 H2O + 2 NADP + CO2 + 3-Methylbutyraldehyde oxime | EC 1.14.13.-
64. rxn15171 | citrate hydroxymutase | Citrate <=> D-threo-Isocitric acid | EC 4.2.1.3; dG'0 1.8 +/- 0.4 kcal/mol (openTECR)
65. rxn15022 | Isocitrate:NADP+ oxidoreductase (decarboxylating) | NADP + D-threo-Isocitric acid <=> NADPH + CO2 + 2-Oxoglutarate | EC 1.1.1.42
66. rxn00505 | Isocitrate:NAD+ oxidoreductase (decarboxylating) | NAD + Isocitrate <=> NADH + CO2 + 2-Oxoglutarate | EC 1.1.1.286, 1.1.1.41
67. rxn15023 | Isocitrate:NADP+ oxidoreductase (decarboxylating) | NADP + D-erythro-Isocitric acid <=> NADPH + CO2 + 2-Oxoglutarate | EC 1.1.1.42
68. rxn15056 | Isocitrate:NAD+ oxidoreductase (decarboxylating) | NAD + D-threo-Isocitric acid <=> NADH + CO2 + 2-Oxoglutarate | EC 1.1.1.286, 1.1.1.41
69. rxn15057 | Isocitrate:NAD+ oxidoreductase (decarboxylating) | NAD + D-erythro-Isocitric acid <=> NADH + CO2 + 2-Oxoglutarate | EC 1.1.1.286
70. rxn15172 | citrate hydroxymutase | Citrate <=> D-erythro-Isocitric acid | EC 4.2.1.3; dG'0 1.8 +/- 0.4 kcal/mol (openTECR)
71. rxn15279 | Isocitrate:NADP+ oxidoreductase | NADP + D-erythro-Isocitric acid <=> NADPH + H+ + Oxalosuccinate | EC 1.1.1.42; dG'0 6.4 +/- 0.3 kcal/mol (eQuilibrator)
72. rxn00199 | oxalosuccinate carboxy-lyase (2-oxoglutarate-forming) | H+ + Oxalosuccinate => CO2 + 2-Oxoglutarate | EC 1.1.1.42, 4.1.1.-; dG'0 -3.1 +/- 1.2 kcal/mol (Group contribution)
73. rxn16240 | L-isoleucine,NADPH:oxygen oxidoreductase (N-hydroxylating) | 2 NADPH + 2 O2 + 2 H+ + L-Isoleucine => 3 H2O + 2 NADP + CO2 + 2-methylbutanal oxime | EC 1.14.13.117
74. rxn16422 | L-phenylalanine,NADPH:oxygen oxidoreductase (N-hydroxylating) | 2 NADPH + 2 O2 + L-Phenylalanine + 2 H+ => 3 H2O + 2 NADP + CO2 + (E)-Phenylacetaldoxime | EC 1.14.13.124
75. rxn40413 | phenylacetaldehyde-oxime,NADPH:oxygen oxidoreductase (adding cysteine) | NADPH + O2 + H+ + L-Cysteine + (E)-Phenylacetaldoxime => 2 H2O + NADP + S-(Phenylacetothiohydroximoyl)-L-cysteine
76. rxn14068 | S-(phenylacetothiohydroximoyl)-L-cysteine phenylacetothiohydroximate-lyase (deaminating; pyruvate-forming) | H2O + S-(Phenylacetothiohydroximoyl)-L-cysteine => NH3 + Pyruvate + H+ + Phenylthioacetohydroximate | EC 4.4.1.-
77. rxn02299 | UDPglucose:thiohydroximate S-beta-D-glucosyltransferase | UDP-glucose + Phenylthioacetohydroximate <=> UDP + Desulfoglucotropeolin | EC 2.4.1.195
78. rxn02300 | 3'-Phosphoadenylylsulfate:desulfoglucosinolate sulfotransferase | 3-phosphoadenylylsulfate + Desulfoglucotropeolin <=> Adenosine 3-5-bisphosphate + H+ + Glucotropeolin | EC 2.8.2.24
79. rxn14025 | 3'-phosphoadenylyl-sulfate:desulfo-p-hydroxybenzylglucosinolate sulfotransferase | Adenosine 3-5-bisphosphate + H+ + Sinalbin => 3-phosphoadenylylsulfate + p-Hydroxybenzyldesulphoglucosinolate | EC 2.8.2.-
80. rxn11704 | R08167 | 3-phosphoadenylylsulfate + Indolylmethyl-desulfoglucosinolate <=> Adenosine 3-5-bisphosphate + H+ + Glucobrassicin | EC 2.8.2.-
81. rxn16566 | (R)-2-hydroxybutane-1,2,4-tricarboxylate hydro-lyase [(1R,2S)-1-hydroxybutane-1,2,4-tricarboxylate-forming] | Homocitrate <=> Homoisocitrate | EC 4.2.1.114; dG'0 2.0 +/- 0.6 kcal/mol (eQuilibrator)
82. rxn03324 | (1R,2S)-1-hydroxybutane-1,2,4-tricarboxylate:NAD+ oxidoreductase (decarboxylating) | NAD + Homoisocitrate <=> NADH + H+ + Oxaloglutarate | EC 1.1.1.155, 1.1.1.87; dG'0 6.2 +/- 0.7 kcal/mol (eQuilibrator)
83. rxn01420 | (1R,2S)-1-hydroxybutane-1,2,4-tricarboxylate:NAD+ oxidoreductase (decarboxylating) | H+ + Oxaloglutarate => CO2 + 2-Oxoadipate | EC 1.1.1.87; dG'0 -3.1 +/- 1.3 kcal/mol (Group contribution)
84. rxn40414 | L-tyrosine,NADPH:oxygen oxidoreductase (N-hydroxylating, decarboxylating) | 2 NADPH + 2 O2 + 2 H+ + L-Tyrosine => 3 H2O + 2 NADP + CO2 + (E)-4-Hydroxyphenylacetaldehyde-oxime
85. rxn40415 | 4-hydroxyphenylacetaldehyde-oxime,NADPH:oxygen oxidoreductase (adding cysteine) | NADPH + O2 + H+ + L-Cysteine + (E)-4-Hydroxyphenylacetaldehyde-oxime => 2 H2O + NADP + S-(Hydroxyphenylacetothiohydroximoyl)-L-cysteine
86. rxn14130 | S-(hydroxyphenylacetothiohydroximoyl)-L-cysteine phenylacetothiohydroximate-lyase (deaminating; pyruvate-forming) | H2O + S-(Hydroxyphenylacetothiohydroximoyl)-L-cysteine => NH3 + Pyruvate + H+ + p-Hydroxyphenylacetothiohydroximate | EC 4.4.1.-
87. rxn14194 | UDP-glucose:p-hydroxyphenylacetothiohydroximate S-beta-D-glucosyltransferase | UDP-glucose + p-Hydroxyphenylacetothiohydroximate <=> UDP + p-Hydroxybenzyldesulphoglucosinolate | EC 2.4.1.195
88. rxn01387 | Isocitrate:NADP+ oxidoreductase | NADP + Isocitrate <=> NADPH + H+ + Oxalosuccinate | EC 1.1.1.42; dG'0 6.4 +/- 0.7 kcal/mol (eQuilibrator)
89. rxn15278 | Isocitrate:NADP+ oxidoreductase | NADP + D-threo-Isocitric acid <=> NADPH + H+ + Oxalosuccinate | EC 1.1.1.-, 1.1.1.42; dG'0 6.4 +/- 0.3 kcal/mol (eQuilibrator)
90. rxn11701 | UDP-glucose:N-hydroxy-2-phenylethanethioamide S-beta-D-glucosyltransferase | UDP-glucose + Indolylmethylthiohydroximate <=> UDP + Indolylmethyl-desulfoglucosinolate | EC 2.4.1.195
91. rxn13975 | 2-(2'-methylthio)ethylmalate hydroxymutase | 2-(2'-Methylthio)ethylmalate <=> 3-(2'-Methylthio)ethylmalate | EC 5.4.4.-; dG'0 1.8 +/- 0.2 kcal/mol (eQuilibrator)
92. rxn14172 | 3-(2'-methylthio)ethylmalate oxidoreductase (decarboxylating) | 3-(2'-Methylthio)ethylmalate => CO2 + H+ + 2-Oxo-5-methylthiopentanoic acid | EC 1.1.1.-
93. rxn14118 | homomethionine:2-oxo-acid aminotransferase | L-Amino acid + 2-Oxo-5-methylthiopentanoic acid <=> 2-Oxo acid + Homomethionine | EC 2.6.1.-
94. rxn13984 | homomethionine,NADPH:oxygen oxidoreductase (N-hydroxylating, decarboxylating) | 2 NADPH + 2 O2 + 2 H+ + Homomethionine => 3 H2O + 2 NADP + CO2 + 4-Methylthiobutanaldoxime | EC 1.14.13.-
95. rxn14273 | 4-methylthiobutanaldoxime,NADPH:oxygen oxidoreductase (adding cysteine) | NADPH + O2 + H+ + L-Cysteine + 4-Methylthiobutanaldoxime => 2 H2O + NADP + S-(4-Methylthiobutylthiohydroximoyl)-L-cysteine | EC 1.14.-.-
96. rxn14339 | S-(4-methylthiobutylthiohydroximoyl)-L-cysteine 4-methylthiobutylthiohydroximate-lyase (deaminating; pyruvate-forming) | H2O + S-(4-Methylthiobutylthiohydroximoyl)-L-cysteine => NH3 + Pyruvate + H+ + 4-Methylthiobutylthiohydroximate | EC 4.4.1.-
97. rxn14074 | UDP-glucose:4-methylthiobutylthiohydroximate S-beta-D-glucosyltransferase | UDP-glucose + 4-Methylthiobutylthiohydroximate => UDP + 3-Methylthiopropyl-desulfoglucosinolate | EC 2.4.1.195
98. rxn14133 | 3'-phosphoadenylyl-sulfate:3-methylthiopropyl-desulfoglucosinolate sulfotransferase | 3-phosphoadenylylsulfate + 3-Methylthiopropyl-desulfoglucosinolate <=> Adenosine 3-5-bisphosphate + H+ + Glucoiberverin | EC 2.8.2.-
99. rxn13977 | 3-(4'-methylthio)butylmalate oxidoreductase (decarboxylating) | 3-(4'-Methylthio)butylmalate => CO2 + H+ + 2-Oxo-7-methylthioheptanoic acid | EC 1.1.1.-
100. rxn14175 | trihomomethionine:2-oxo-acid aminotransferase | L-Amino acid + 2-Oxo-7-methylthioheptanoic acid <=> 2-Oxo acid + Trihomomethionine | EC 2.6.1.-
101. rxn14285 | trihomomethionine,NADPH:oxygen oxidoreductase (N-hydroxylating, decarboxylating) | 2 NADPH + 2 O2 + 2 H+ + Trihomomethionine => 3 H2O + 2 NADP + CO2 + 6-Methylthiohexanaldoxime | EC 1.14.13.-
102. rxn13983 | 3-(7'-methylthio)heptylmalate oxidoreductase (decarboxylating) | 3-(7'-Methylthio)heptylmalate => CO2 + H+ + 10-Methylthio-2-decanoic acid | EC 1.1.1.-
103. rxn14055 | hexahomomethionine:2-oxo-acid aminotransferase | L-Amino acid + 10-Methylthio-2-decanoic acid <=> 2-Oxo acid + Hexahomomethionine | EC 2.6.1.-
104. rxn14161 | hexahomomethionine,NADPH:oxygen oxidoreductase (N-hydroxylating, decarboxylating) | 2 NADPH + 2 O2 + 2 H+ + Hexahomomethionine => 3 H2O + 2 NADP + CO2 + 9-Methylthiononanaldoxime | EC 1.14.13.-
105. rxn13986 | dihomomethionine,NADPH:oxygen oxidoreductase (N-hydroxylating, decarboxylating) | 2 NADPH + 2 O2 + 2 H+ + Dihomomethionine => 3 H2O + 2 NADP + CO2 + 5-Methylthiopentanaldoxime | EC 1.14.13.-
106. rxn13995 | 2-(3'-methylthio)hexylmalate hydroxymutase | 2-(6'-Methylthio)hexylmalate <=> 3-(6'-Methylthio)hexylmalate | EC 5.4.4.-; dG'0 1.8 +/- 0.2 kcal/mol (eQuilibrator)
107. rxn14244 | 3-(6'-methylthio)hexylmalate oxidoreductase (decarboxylating) | 3-(6'-Methylthio)hexylmalate => CO2 + H+ + 9-Methylthio-2-nonanoic acid | EC 1.1.1.-
108. rxn14102 | acetyl-CoA:9-methylthio-2-oxononanoate C-acetyltransferase (thioester-hydrolysing, carboxymethyl-forming) | H2O + Acetyl-CoA + 9-Methylthio-2-nonanoic acid <=> CoA + H+ + 2-(7'-Methylthio)heptylmalate | EC 2.3.3.-; dG'0 -8.1 +/- 0.4 kcal/mol (eQuilibrator)
109. rxn14156 | 2-(3'-methylthio)heptylmalate hydroxymutase | 2-(7'-Methylthio)heptylmalate <=> 3-(7'-Methylthio)heptylmalate | EC 5.4.4.-; dG'0 1.8 +/- 0.2 kcal/mol (eQuilibrator)
110. rxn14004 | acetyl-CoA:4-methylthio-2-oxobutanoate C-acetyltransferase (thioester-hydrolysing, carboxymethyl-forming) | H2O + Acetyl-CoA + 4-methylthio 2-oxobutyrate <=> CoA + H+ + 2-(2'-Methylthio)ethylmalate | EC 2.3.3.-; dG'0 -8.1 +/- 0.4 kcal/mol (eQuilibrator)
111. rxn14059 | 2-(3'-methylthio)butylmalate hydroxymutase | 2-(4'-Methylthio)butylmalate <=> 3-(4'-Methylthio)butylmalate | EC 5.4.4.-; dG'0 1.8 +/- 0.2 kcal/mol (eQuilibrator)
112. rxn14122 | 3-(5'-methylthio)pentylmalate oxidoreductase (decarboxylating) | 3-(5'-Methylthio)pentylmalate => CO2 + H+ + 8-Methylthio-2-octanoic acid | EC 1.1.1.-
113. rxn14125 | tetrahomomethionine:2-oxo-acid aminotransferase | L-Amino acid + 8-Methylthio-2-octanoic acid <=> 2-Oxo acid + Tetrahomomethionine | EC 2.6.1.-
114. rxn14305 | tetrahomomethionine,NADPH:oxygen oxidoreductase (N-hydroxylating, decarboxylating) | 2 NADPH + 2 O2 + 2 H+ + Tetrahomomethionine => 3 H2O + 2 NADP + CO2 + 7-Methylthioheptanaldoxime | EC 1.14.13.-
115. rxn14127 | L-phenylalanine,NADPH:oxygen oxidoreductase (N-hydroxylating, decarboxylating) | 2 NADPH + 2 O2 + 2 H+ + L-Homophenylalanine => 3 H2O + 2 NADP + CO2 + 3-Phenylpropionaldoxim | EC 1.14.13.-
116. rxn14182 | 3-(3'-methylthio)propylmalate oxidoreductase (decarboxylating) | 3-(3'-Methylthio)propylmalate => CO2 + H+ + 2-Oxo-6-methylthiohexanoic acid | EC 1.1.1.-
117. rxn14308 | acetyl-CoA:6-methylthio-2-oxohexanoate C-acetyltransferase (thioester-hydrolysing, carboxymethyl-forming) | H2O + Acetyl-CoA + 2-Oxo-6-methylthiohexanoic acid <=> CoA + H+ + 2-(4'-Methylthio)butylmalate | EC 2.3.3.-; dG'0 -8.1 +/- 0.4 kcal/mol (eQuilibrator)
118. rxn14183 | acetyl-CoA:5-methylthio-2-oxopentanoate C-acetyltransferase (thioester-hydrolysing, carboxymethyl-forming) | H2O + Acetyl-CoA + 2-Oxo-5-methylthiopentanoic acid <=> CoA + H+ + 2-(3'-Methylthio)propylmalate | EC 2.3.3.-, 2.3.3.17; dG'0 -8.1 +/- 0.4 kcal/mol (eQuilibrator)
119. rxn14248 | 2-(3'-methylthio)propylmalate hydroxymutase | 2-(3'-Methylthio)propylmalate <=> 3-(3'-Methylthio)propylmalate | EC 5.4.4.-; dG'0 1.8 +/- 0.2 kcal/mol (eQuilibrator)
120. rxn14205 | acetyl-CoA:7-methylthio-2-oxoheptanoate C-acetyltransferase (thioester-hydrolysing, carboxymethyl-forming) | H2O + Acetyl-CoA + 2-Oxo-7-methylthioheptanoic acid <=> CoA + H+ + 2-(5'-Methylthio)pentylmalate | EC 2.3.3.-; dG'0 -8.1 +/- 0.4 kcal/mol (eQuilibrator)
121. rxn14278 | 2-(3'-methylthio)pentylmalate hydroxymutase | 2-(5'-Methylthio)pentylmalate <=> 3-(5'-Methylthio)pentylmalate | EC 5.4.4.-; dG'0 1.8 +/- 0.2 kcal/mol (eQuilibrator)
122. rxn14237 | pentahomomethionine,NADPH:oxygen oxidoreductase (N-hydroxylating, decarboxylating) | 2 NADPH + 2 O2 + 2 H+ + Pentahomomethionine => 3 H2O + 2 NADP + CO2 + 8-Methylthiooctanaldoxime | EC 1.14.13.-
123. rxn14290 | pentahomomethionine:2-oxo-acid aminotransferase | L-Amino acid + 9-Methylthio-2-nonanoic acid <=> 2-Oxo acid + Pentahomomethionine | EC 2.6.1.-
124. rxn14382 | L-methionine:2-oxo-acid aminotransferase | L-Methionine + 2-Oxo acid <=> 4-methylthio 2-oxobutyrate + L-Amino acid | EC 2.6.1.-, 2.6.1.88
125. rxn14384 | dihomomethionine:2-oxo-acid aminotransferase | L-Amino acid + 2-Oxo-6-methylthiohexanoic acid <=> 2-Oxo acid + Dihomomethionine | EC 2.6.1.-
126. rxn40283 | L-phenylalanine:2-oxo-acid aminotransferase | L-Phenylalanine + 2-Oxo acid <=> Phenylpyruvate + L-Amino acid
127. rxn40284 | acetyl-CoA:phenylpyruvate C-acetyltransferase (thioester-hydrolysing, carboxymethyl-forming) | H2O + Acetyl-CoA + Phenylpyruvate => CoA + H+ + 2-Benzylmalic acid
128. rxn40285 | 2-benzylmalate hydro-lyase (3-benzylmalate-forming) | 2-Benzylmalic acid <=> 3-Benzylmalic acid | dG'0 1.8 +/- 0.2 kcal/mol (eQuilibrator)
129. rxn40286 | 3-benzylmalate:NAD+ oxidoreductase (decarboxylating) | NAD + 3-Benzylmalic acid <=> NADH + CO2 + 2-Oxo-4-phenylbutyric acid
130. rxn40287 | L-amino acid:2-oxo-4-phenylbutyric-acid aminotransferase | L-Amino acid + 2-Oxo-4-phenylbutyric acid <=> 2-Oxo acid + L-Homophenylalanine
131. rxn14347 | acetyl-CoA:8-methylthio-2-oxooctanoate C-acetyltransferase (thioester-hydrolysing, carboxymethyl-forming) | H2O + Acetyl-CoA + 8-Methylthio-2-octanoic acid <=> CoA + H+ + 2-(6'-Methylthio)hexylmalate | EC 2.3.3.-; dG'0 -8.1 +/- 0.4 kcal/mol (eQuilibrator)
132. rxn14362 | 3'-phosphoadenylyl-sulfate:4-methylthiobutyl-desulfoglucosinolate sulfotransferase | 3-phosphoadenylylsulfate + 4-Methylthiobutyl-desulfoglucosinolate <=> Adenosine 3-5-bisphosphate + H+ + Glucoerucin | EC 2.8.2.-
133. rxn15021 | pyruvate:pyruvate acetaldehydetransferase (decarboxylating) | 2 Pyruvate + H+ => CO2 + (S)-2-Acetolactate | EC 2.2.1.6, 4.1.3.18
134. rxn15511 | (S)-2-Acetolactate methylmutase | (S)-2-Acetolactate <=> 2-Oxo-3-hydroxyisovalerate | EC 1.1.1.86, 5.4.99.3; dG'0 0.0 +/- 0.0 kcal/mol (eQuilibrator)
135. rxn16617 | LysW:L-2-aminoadipate ligase (ADP-forming) | ATP + L-2-Aminoadipate + alpha-Aminoadipate carrier protein LysW <=> ADP + Phosphate + H+ + LysW-gamma-L-alpha-aminoadipate | EC 6.3.2.-, 6.3.2.43
136. rxn16618 | ATP:LysW-gamma-L-alpha-aminoadipate 6-phosphotransferase | ATP + LysW-gamma-L-alpha-aminoadipate <=> ADP + LysW-gamma-L-alpha-aminoadipyl 6-phosphate | EC 2.7.2.-, 2.7.2.a
137. rxn16619 | LysW-gamma-L-alpha-aminoadipate 6-semialdehyde:NADP+ 6-oxidoreductase (phosphorylating) | NADPH + H+ + LysW-gamma-L-alpha-aminoadipyl 6-phosphate <=> NADP + Phosphate + LysW-gamma-L-alpha-aminoadipate 6-semialdehyde | EC 1.2.1.-, 1.2.1.ag
138. rxn16621 | LysW-gamma-L-lysine carboxypeptidase | H2O + LysW-gamma-L-lysine <=> L-Lysine + alpha-Aminoadipate carrier protein LysW | EC 3.5.1.ai
139. rxn40204 | (R)-(homo)2-citrate hydro-lyase [(-)-threo-Iso(homo)2-citrate forming] | (R)-(homo)2citrate <=> (-)threo-iso(homo)2citrate | dG'0 1.8 +/- 0.2 kcal/mol (eQuilibrator)
140. rxn40205 | (R)-(homo)3-citrate hydro-lyase [(-)-threo-Iso(homo)3-citrate forming] | (R)-(homo)3citrate <=> (-)threo-iso(homo)3citrate | dG'0 1.8 +/- 0.2 kcal/mol (eQuilibrator)